Candidate Homo sapiens genes, from OCR of the figure and alias matching: SALL4, CTNNB1, TRIB3, TCF4, WNT3A, BMI1, AXIN2, CCND1
Candidate Mus musculus genes, from OCR of the figure and alias matching: Sall4, Ctnnb1, Trib3, Tcf4, Wnt3a, Axin2, Ccnd1

Caption: SALL4 activates the Wnt/β-catenin signaling pathway. (1) SALL4 binds to the CTNNB1 promoter region as a transcription activator and accelerates the expression of β-catenin. (2) The β-catenin–TCF4 complex binds the C-terminal and N-terminal of TRIB3, and then recruits SALL4. (3) SALL4 promotes the expression of Wnt3a and Bmi-1. Through the above-mentioned three ways, SALL4 activates the Wnt/β-catenin signaling pathway and upregulates downstream target genes c-Myc, AXIN2, and CCND1, resulting in tumorigenesis and metastasis.
Paper: SALL4 Oncogenic Function in Cancers: Mechanisms and Therapeutic Relevance. Boshu Sun, et al. Int J Mol Sci. 2022 Feb;23(4):2053. PMC8876671, F1
Pathway figure: SALL4 Oncogenic Function in Cancers: Mechanisms and Therapeutic Relevance
